Data on one enzyme class from the literature (BRENDA) (part 6 of 11)
Reaction: guanosine 3',5'-cyclic phosphate + H2O = GMP

Ki (continued):
- 1.8 mM for cAMP; Dictyostelium [Bosgraaf 2002]

IC50:
- 0.00000006 mM for vardenafil (mutant Y612F, pH 7.5, 30°C); Homo sapiens [Zoraghi 2007]
- 0.00000007 mM for 3-ethyl-5-[(3R)-3-methylpiperazin-1-yl]-N-(pyrimidin-4-yl)-1-[2-(2,2,2-trifluoroethoxy)ethyl]-1H-pyrazolo[4,3-d]pyrimidin-7-amine (pH and temperature not specified in the publication); Homo sapiens [Tollefson 2010]
- 0.00000009 mM for 3-ethyl-N-(4-fluorophenyl)-5-(piperazin-1-yl)-1-[2-(2,2,2-trifluoroethoxy)ethyl]-1H-pyrazolo[4,3-d]pyrimidin-7-amine (pH and temperature not specified in the publication); Homo sapiens [Tollefson 2010]
- 0.000000091 mM for vardenafil (IC50: 0.091 nM); Bos taurus [Blount 2004]
- 0.00000012 mM for vardenafil (wild-type, pH 7.5, 30°C); Homo sapiens [Zoraghi 2007]
- 0.00000014 mM for 3-methyl-5-[(3R)-3-methylpiperazin-1-yl]-N-(pyrimidin-4-yl)-1-[2-(2,2,2-trifluoroethoxy)ethyl]-1H-pyrazolo[4,3-d]pyrimidin-7-amine (pH and temperature not specified in the publication); Homo sapiens [Tollefson 2010]
- 0.00000015 mM for 3-ethyl-5-(piperazin-1-yl)-N-(pyrimidin-4-yl)-1-[2-(2,2,2-trifluoroethoxy)ethyl]-1H-pyrazolo[4,3-d]pyrimidin-7-amine (pH and temperature not specified in the publication); Homo sapiens [Tollefson 2010]
- 0.00000018 mM for 3-[4-(3-hydroxypropyl)piperazin-1-yl]-7-(6-methoxypyridin-3-yl)-1-(2-propoxyethyl)pyrido[3,4-b]pyrazin-2(1H)-one (pH and temperature not specified in the publication); Rattus norvegicus [Hughes 2010]
- 0.0000002 mM for 3-[4-(2-hydroxyethyl)piperazin-1-yl]-7-(6-methoxypyridin-3-yl)-1-(2-propoxyethyl)pyrido[3,4-b]-pyrazin-2(1H)-one (pH and temperature not specified in the publication); Rattus norvegicus [Hughes 2010]
- 0.0000002 mM for 3-[4-(2-hydroxyethyl)piperazin-1-yl]-7-(6-methoxypyridin-3-yl)-1-(2-propoxyethyl)pyrido[3,4-b]pyrazin-2(1H)-one (pH and temperature not specified in the publication); Rattus norvegicus [Hughes 2010]
- 0.00000021 mM for 3-[4-(2,2-dihydroxypropyl)-1,4-diazepan-1-yl]-7-(6-methoxypyridin-3-yl)-1-(2-propoxyethyl)pyrido[3,4-b]pyrazin-2(1H)-one (pH and temperature not specified in the publication); Rattus norvegicus [Hughes 2010]
- 0.00000022 mM for 3-(4-ethylpiperazin-1-yl)-7-(6-methoxypyridin-3-yl)-1-(2-propoxyethyl)pyrido[3,4-b]pyrazin-2(1H)-one (pH and temperature not specified in the publication); Rattus norvegicus [Hughes 2010]
- 0.00000023 mM for 3-[4-[(2R)-2-hydroxypropyl]-1,4-diazepan-1-yl]-7-(6-methoxypyridin-3-yl)-1-(2-propoxyethyl)pyrido[3,4-b]pyrazin-2(1H)-one (pH and temperature not specified in the publication); Rattus norvegicus [Hughes 2010]
- 0.00000025 mM for 3-[(2-aminoethyl)amino]-7-(6-methoxypyridin-3-yl)-1-(2-propoxyethyl)pyrido[3,4-b]pyrazin-2(1H)-one (pH and temperature not specified in the publication); Rattus norvegicus [Hughes 2010]
- 0.0000003 mM for 3-[4-[(2R,3R)-3-hydroxybutan-2-yl]-1,4-diazepan-1-yl]-7-(6-methoxypyridin-3-yl)-1-(2-propoxyethyl)pyrido[3,4-b]pyrazin-2(1H)-one (pH and temperature not specified in the publication); Rattus norvegicus [Hughes 2010]
- 0.0000003 mM for 3-ethyl-5-(piperazin-1-yl)-1-(2-propoxyethyl)-N-(pyridin-2-yl)-1H-pyrazolo[4,3-d]pyrimidin-7-amine (pH and temperature not specified in the publication); Homo sapiens [Tollefson 2010]
- 0.0000003 mM for vardenafil (bladder homogenate, 30°C, pH 7.0); Homo sapiens [Filippi 2007]
- 0.00000031 mM for 3-[4-[(2S)-2-hydroxypropyl]-1,4-diazepan-1-yl]-7-(6-methoxypyridin-3-yl)-1-(2-propoxyethyl)pyrido[3,4-b]pyrazin-2(1H)-one (pH and temperature not specified in the publication); Rattus norvegicus [Hughes 2010]
- 0.00000033 mM for 3-[4-[(2S,3R)-3-hydroxybutan-2-yl]-1,4-diazepan-1-yl]-7-(6-methoxypyridin-3-yl)-1-(2-propoxyethyl)pyrido[3,4-b]pyrazin-2(1H)-one (pH and temperature not specified in the publication); Rattus norvegicus [Hughes 2010]
- 0.00000034 mM for 8-(5-[[4-(2-hydroxyethyl)-1,4-diazepan-1-yl]sulfonyl]-2-propoxyphenyl)-6-propyl-6,6a,9,9a-tetrahydro-5H-[1,2,4]triazolo[3,4-i]purin-5-one; Homo sapiens [Eros 2008]
- 0.00000035 mM for 3-ethyl-N5-(1-methylpiperidin-4-yl)-N7-(pyrimidin-4-yl)-1-[2-(2,2,2-trifluoroethoxy)ethyl]-1H-pyrazolo[4,3-d]pyrimidine-5,7-diamine (pH and temperature not specified in the publication); Homo sapiens [Tollefson 2010]
- 0.0000004 mM for 1-(2-ethoxyethyl)-3-ethyl-5-(piperazin-1-yl)-N-(pyridin-2-yl)-1H-pyrazolo[4,3-d]pyrimidin-7-amine (pH and temperature not specified in the publication); Homo sapiens [Tollefson 2010]
- 0.0000004 mM for trans-4-([2-[(3-chloro-4-methoxyphenyl)carbamoyl]-4-cyanophenyl]carbamoyl)cyclohexanecarboxylic acid; Homo sapiens [Eros 2008]
- 0.00000049 mM for vardenafil (mutant L765A, pH 7.5, 30°C); Homo sapiens [Zoraghi 2007]
- 0.00000065 mM for 3-ethyl-5-(piperazin-1-yl)-N-(pyridin-2-yl)-1-[2-(2,2,2-trifluoroethoxy)ethyl]-1H-pyrazolo[4,3-d]pyrimidin-7-amine (pH and temperature not specified in the publication); Homo sapiens [Tollefson 2010]
- 0.0000007 mM for 2-[2-ethoxy-5-[(4-ethylpiperazin-1-yl)sulfonyl]phenyl]-5-methyl-7-propylimidazo[5,1-f][1,2,4]triazin-4(3H)-one; Homo sapiens [Eros 2008]
- 0.00000072 mM for 3-[4-(2-hydroxyethyl)-1,4-diazepan-1-yl]-7-(6-methoxypyridin-3-yl)-1-(2-propoxyethyl)pyrido[3,4-b]pyrazin-2(1H)-one (pH and temperature not specified in the publication); Rattus norvegicus [Hughes 2010]
- 0.00000078 mM for 3-methyl-N-(6-methylpyridin-2-yl)-5-(piperazin-1-yl)-1-[2-(2,2,2-trifluoroethoxy)ethyl]-1H-pyrazolo[4,3-d]pyrimidin-7-amine (pH and temperature not specified in the publication); Homo sapiens [Tollefson 2010]
- 0.00000078 mM for vardenafil (mutant H613A, pH 7.5, 30°C); Homo sapiens [Zoraghi 2007]
- 0.00000083 mM for vardenafil (mutant F786A, pH 7.5, 30°C); Homo sapiens [Zoraghi 2007]
- 0.00000086 mM for 3-ethyl-5-(piperazin-1-yl)-1-[2-(propan-2-yloxy)ethyl]-N-(pyridin-2-yl)-1H-pyrazolo[4,3-d]pyrimidin-7-amine (pH and temperature not specified in the publication); Homo sapiens [Tollefson 2010]
- 0.00000089 mM for vardenafil (IC50: 0.89 nM, PDE5); Homo sapiens [Bischoff 2004]
- 0.00000094 mM for 3-methyl-5-[(3S)-3-methylpiperazin-1-yl]-N-(pyrimidin-4-yl)-1-[2-(2,2,2-trifluoroethoxy)ethyl]-1H-pyrazolo[4,3-d]pyrimidin-7-amine (pH and temperature not specified in the publication); Homo sapiens [Tollefson 2010]
- 0.00000101 mM for 3-ethyl-N-(6-methylpyridin-2-yl)-5-(piperazin-1-yl)-1-[2-(2,2,2-trifluoroethoxy)ethyl]-1H-pyrazolo[4,3-d]pyrimidin-7-amine (pH and temperature not specified in the publication); Homo sapiens [Tollefson 2010]
- 0.00000108 mM for 3-[4-(3-hydroxypropyl)-1,4-diazepan-1-yl]-7-(6-methoxypyridin-3-yl)-1-(2-propoxyethyl)pyrido[3,4-b]pyrazin-2(1H)-one (pH and temperature not specified in the publication); Rattus norvegicus [Hughes 2010]
- 0.0000011 mM for benzamidenafil (PDE-5, pH and temperature not specified in the publication); Homo sapiens [Zou 2008]
- 0.00000112 mM for 3-([2-[(2-hydroxyethyl)amino]ethyl]amino)-7-(6-methoxypyridin-3-yl)-1-(2-propoxyethyl)pyrido[3,4-b]pyrazin-2(1H)-one (pH and temperature not specified in the publication); Rattus norvegicus [Hughes 2010]
- 0.0000013 mM for sildenafil (mutant Y612F, pH 7.5, 30°C); Homo sapiens [Zoraghi 2007]
- 0.0000016 mM for sildenafil (non-activated PDE5 from blood platelets, at 0.0001 mM cGMP, at pH 7.5 and 30°C); Homo sapiens [Rybalkina 2010]
- 0.0000017 mM for 2-(5-amino-2-propoxyphenyl)thieno[2,3-d]pyrimidin-4(3H)-one; Homo sapiens [Eros 2008]
- 0.0000018 mM for tadalafil (IC50: 1.8 nM); Bos taurus [Blount 2004]
- 0.0000018 mM for tadalafil (IC50: 1.8 nM, 40fold selectivity for PDE5A1 compared to PDE11A4. This drug (PDE5 inhibitor in treatment of erectile dysfunction) is very unlikely to crossreact with PDE11A4 in patients taking the prescribed dosage of this medication); Homo sapiens [Weeks 2005]
- 0.00000184 mM for 3-methyl-N-(4-methylpyridin-2-yl)-5-(piperazin-1-yl)-1-[2-(2,2,2-trifluoroethoxy)ethyl]-1H-pyrazolo[4,3-d]pyrimidin-7-amine (pH and temperature not specified in the publication); Homo sapiens [Tollefson 2010]
- 0.0000019 mM for 3-isobutyl-1-methylxanthine (mutant Y612F, pH 7.5, 30°C); Homo sapiens [Zoraghi 2007]
- 0.00000193 mM for sildenafil (enzyme from lung, at pH 8.0 and 30°C); Mus musculus [Guo 2015]
- 0.000002 mM for sildenafil (isoform PDE5, pH and temperature not specified in the publication); Bos taurus [Goncalves 2009]
- 0.0000022 mM for tadalafil (wild-type, pH 7.5, 30°C); Homo sapiens [Zoraghi 2007]
- 0.00000238 mM for 3-[(1R,4R)-2,5-diazabicyclo[2.2.1]hept-2-yl]-7-(6-methoxypyridin-3-yl)-1-(2-propoxyethyl)pyrido[3,4-b]pyrazin-2(1H)-one (pH and temperature not specified in the publication); Rattus norvegicus [Hughes 2010]
- 0.0000026 mM for N-(3-chloro-4-methoxybenzyl)-2-pyridin-4-yl-5,6,7,8-tetrahydropyrido[4',3':4,5]thieno[2,3-d]pyrimidin-4-amine; Homo sapiens [Eros 2008]
- 0.00000296 mM for 4-[3-ethyl-7-(pyrimidin-4-ylamino)-1-[2-(2,2,2-trifluoroethoxy)ethyl]-1H-pyrazolo[4,3-d]pyrimidin-5-yl]piperazin-2-one (pH and temperature not specified in the publication); Homo sapiens [Tollefson 2010]
- 0.000003 mM for 3-isobutyl-1-methylxanthine (mutant L765A, pH 7.5, 30°C); Homo sapiens [Zoraghi 2007]
- 0.000003 mM for N-[3-(1,3-dimethyl-4-oxo-4,5-dihydro-1H-pyrazolo[3,4-d]pyrimidin-6-yl)-4-propoxyphenyl]methanesulfonamide; Homo sapiens [Eros 2008]
- 0.00000315 mM for 5-(1,4-diazepan-1-yl)-3-ethyl-N-(pyrimidin-4-yl)-1-[2-(2,2,2-trifluoroethoxy)ethyl]-1H-pyrazolo[4,3-d]pyrimidin-7-amine (pH and temperature not specified in the publication); Homo sapiens [Tollefson 2010]
- 0.0000032 mM for sildenafil (bladder homogenate, 30°C, pH 7.0); Homo sapiens [Filippi 2007]
- 0.00000328 mM for 3-ethyl-N-(4-methylpyridin-2-yl)-5-(piperazin-1-yl)-1-[2-(2,2,2-trifluoroethoxy)ethyl]-1H-pyrazolo[4,3-d]pyrimidin-7-amine (pH and temperature not specified in the publication); Homo sapiens [Tollefson 2010]
- 0.00000328 mM for 7-(6-methoxypyridin-3-yl)-3-(piperazin-1-yl)-1-(2-propoxyethyl)pyrido[3,4-b]pyrazin-2(1H)-one (pH and temperature not specified in the publication); Rattus norvegicus [Hughes 2010]
- 0.0000033 mM for sildenafil (wild-type, pH 7.5, 30°C); Homo sapiens [Zoraghi 2007]
- 0.0000035 mM for 3-isobutyl-1-methylxanthine (wild-type, pH 7.5, 30°C); Homo sapiens [Zoraghi 2007]
- 0.0000035 mM for N-[3-(4-oxo-3,4-dihydrothieno[3,2-d]pyrimidin-2-yl)-4-propoxyphenyl]piperidine-1-carboxamide; Homo sapiens [Eros 2008]
- 0.0000036 mM for sildenafil (IC50: 3.6 nM); Canis lupus familiaris [Mochida 2004]
- 0.0000037 mM for 1-[4-[(1,3-benzodioxol-5-ylmethyl)amino]-6-chloroquinazolin-2-yl]piperidine-4-carboxylic acid; Homo sapiens [Eros 2008]
- 0.0000037 mM for sildenafil (IC50: 3.7 nM); Bos taurus [Blount 2004]
- 0.0000037 mM for sildenafil (IC50: 3.7 nM, 1000fold selectivity for PDE5A1 compared to PDE11A4. This drug (PDE5 inhibitor in treatment of erectile dysfunction) is very unlikely to crossreact with PDE11A4 in patients taking the prescribed dosage of this medication); Homo sapiens [Weeks 2005]
- 0.00000392 mM for 3-ethyl-5-(morpholin-4-yl)-N-(pyrimidin-4-yl)-1-[2-(2,2,2-trifluoroethoxy)ethyl]-1H-pyrazolo[4,3-d]pyrimidin-7-amine (pH and temperature not specified in the publication); Homo sapiens [Tollefson 2010]
- 0.0000043 mM for sildenafil (PDE-5, pH and temperature not specified in the publication); Homo sapiens [Zou 2008]
- 0.000005 mM for 2-(2-ethoxyphenyl)-5-methyl-7-propylimidazo[5,1-f][1,2,4]triazin-4(3H)-one; Homo sapiens [Eros 2008]
- 0.000005 mM for sildenafil (cGMP-activated PDE5 from blood platelets, at 0.0001 mM cGMP, at pH 7.5 and 30°C); Homo sapiens [Rybalkina 2010]
- 0.0000058 mM for tadalafil (mutant Y612F, pH 7.5, 30°C); Homo sapiens [Zoraghi 2007]
- 0.00000607 mM for tadalafil (bladder homogenate, 30°C, pH 7.0); Homo sapiens [Filippi 2007]
- 0.00000648 mM for 3-ethyl-5-(4-methyl-1,4-diazepan-1-yl)-N-(pyrimidin-4-yl)-1-[2-(2,2,2-trifluoroethoxy)ethyl]-1H-pyrazolo[4,3-d]pyrimidin-7-amine (pH and temperature not specified in the publication); Homo sapiens [Tollefson 2010]
- 0.0000065 mM for 2-(5-[[4-(2-hydroxyethyl)piperazin-1-yl]sulfonyl]-2-propoxyphenyl)-5-methylquinazolin-4(3H)-one; Homo sapiens [Eros 2008]
- 0.0000067 mM for tadalafil (mutant V782A, pH 7.5, 30°C); Homo sapiens [Zoraghi 2007]
- 0.0000078 mM for sildenafil (IC50: 7.8 nM); Oryctolagus cuniculus [Mancina 2005]
- 0.0000085 mM for sildenafil (IC50: 8.5 nM, PDE5); Homo sapiens [Bischoff 2004]
- 0.0000088 mM for zaprinast (bladder homogenate, 30°C, pH 7.0); Homo sapiens [Filippi 2007]
- 0.0000091 mM for tadalafil (mutant L765A, pH 7.5, 30°C); Homo sapiens [Zoraghi 2007]
- 0.0000094 mM for tadalafil (IC50: 9.4 nM, PDE5); Homo sapiens [Bischoff 2004]
- 0.00000952 mM for N5-(2-aminoethyl)-3-ethyl-N7-(pyrimidin-4-yl)-1-[2-(2,2,2-trifluoroethoxy)ethyl]-1H-pyrazolo[4,3-d]pyrimidine-5,7-diamine (pH and temperature not specified in the publication); Homo sapiens [Tollefson 2010]
- 0.00000979 mM for 5-(1,4-diazepan-1-yl)-3-methyl-N-(pyrimidin-4-yl)-1-[2-(2,2,2-trifluoroethoxy)ethyl]-1H-pyrazolo[4,3-d]pyrimidin-7-amine (pH and temperature not specified in the publication); Homo sapiens [Tollefson 2010]
- 0.00001 mM for 1-(3-chloro-4-methoxybenzyl)-3-(cis-4-hydroxycyclohexyl)-2-oxo-2,3-dihydro-1H-imidazo[4,5-b]pyridine-6-carbonitrile; Homo sapiens [Eros 2008]
- 0.00001 mM for 2-(2-propoxyphenyl)-1,7-dihydro-6H-purin-6-one; Homo sapiens [Eros 2008]
- 0.00001 mM for 2-methoxy-7-methyl-9-propylimidazo[1,5-a]pyrido[3,2-e]pyrazin-6(5H)-one; Homo sapiens [Eros 2008]
- 0.0000101 mM for sildenafil (mutant L765A, pH 7.5, 30°C); Homo sapiens [Zoraghi 2007]
- 0.0000109 mM for dipyridamole (bladder homogenate, 30°C, pH 7.0); Homo sapiens [Filippi 2007]
- 0.000011 mM for vardenafil (IC50: 11 nM, PDE6); Bos taurus [Bischoff 2004]
- 0.0000132 mM for sildenafil (mutant H613A, pH 7.5, 30°C); Homo sapiens [Zoraghi 2007]
- 0.000014 mM for 4-(1,3-benzodioxol-5-ylmethoxy)-2-(1H-imidazol-1-yl)-5-phenylpyrimidine; Homo sapiens [Eros 2008]
- 0.0000147 mM for vardenafil (mutant Y612A, pH 7.5, 30°C); Homo sapiens [Zoraghi 2007]
- 0.000015 mM for sildenafil (PDE-6, pH and temperature not specified in the publication); Homo sapiens [Zou 2008]
- 0.000018 mM for N-[3-(4-oxo-3,4-dihydro[1]benzofuro[3,2-d]pyrimidin-2-yl)-4-propoxyphenyl]morpholine-4-carboxamide; Homo sapiens [Eros 2008]
- 0.00002 mM for benzamidenafil (PDE-6, pH and temperature not specified in the publication); Homo sapiens [Zou 2008]
- 0.0000206 mM for sildenafil (mutant F786A, pH 7.5, 30°C); Homo sapiens [Zoraghi 2007]
- 0.000021 mM for quinazolinamine (IC50: 0.000021 mM, PDE5); Homo sapiens [O'Grady 2002]
- 0.000025 mM for sildenafil (IC50: 0.000025 mM); Drosophila melanogaster [Day 2005]
- 0.0000275 mM for vardenafil (mutant V782A, pH 7.5, 30°C); Homo sapiens [Zoraghi 2007]
- 0.0000319 mM for sildenafil (mutant V782A, pH 7.5, 30°C); Homo sapiens [Zoraghi 2007]
- 0.0000375 mM for tadalafil (mutant F786A, pH 7.5, 30°C); Homo sapiens [Zoraghi 2007]
- 0.0000405 mM for Cilostamide (bladder homogenate, 30°C, pH 7.0); Homo sapiens [Filippi 2007]
- 0.0000423 mM for 3-isobutyl-1-methylxanthine (mutant H613A, pH 7.5, 30°C); Homo sapiens [Zoraghi 2007]
- 0.0000425 mM for 3-isobutyl-1-methylxanthine (mutant V782A, pH 7.5, 30°C); Homo sapiens [Zoraghi 2007]
- 0.0000433 mM for 3-isobutyl-1-methylxanthine (mutant F786A, pH 7.5, 30°C); Homo sapiens [Zoraghi 2007]
- 0.000049 mM for sildenafil (IC50: 49 nM, PDE6); Bos taurus [Bischoff 2004]
- 0.0000537 mM for vardenafil (mutant F820A, pH 7.5, 30°C); Homo sapiens [Zoraghi 2007]
- 0.000055 mM for 1-(2-chlorophenyl)-6-((2R)-3,3,3-trifluoro-2-methylpropyl)-1,5-dihydro-4H-pyrazolo[3,4-d]pyrimidine-4-one (i.e. BAY 73-6691, IC50: 55 nM); Homo sapiens [Wunder 2005]
- 0.0000613 mM for vardenafil (mutant Q817A, pH 7.5, 30°C); Homo sapiens [Zoraghi 2007]
- 0.000081 mM for tadalafil (mutant H613A, pH 7.5, 30°C); Homo sapiens [Zoraghi 2007]
- 0.000091 mM for vardenafil (IC50: 0.091 nM, 9300fold selectivity for PDE5A1 compared to PDE11A4. This drug (PDE5 inhibitor in treatment of erectile dysfunction) is very unlikely to crossreact with PDE11A4 in patients taking the prescribed dosage of this medication); Homo sapiens [Weeks 2005]
- 0.0000983 mM for sildenafil (mutant Y612A, pH 7.5, 30°C); Homo sapiens [Zoraghi 2007]
- 0.0001 mM for 1-(2-chlorophenyl)-6-((2R)-3,3,3-trifluoro-2-methylpropyl)-1,5-dihydro-4H-pyrazolo[3,4-d]pyrimidine-4-one (i.e. BAY 73-6691, IC50: 100 nM); Mus musculus [Wunder 2005]
- 0.000112 mM for tadalafil (mutant Y612A, pH 7.5, 30°C); Homo sapiens [Zoraghi 2007]
- 0.00013 mM for zaprinast (pH and temperature not specified in the publication); Rattus norvegicus [Pifarre 2010]
- 0.000141 mM for sildenafil (mutant Q817A, pH 7.5, 30°C); Homo sapiens [Zoraghi 2007]
- 0.000152 mM for 3-isobutyl-1-methylxanthine (mutant Y612A, pH 7.5, 30°C); Homo sapiens [Zoraghi 2007]
- 0.00021 mM for tadalafil (mutant Q817A, pH 7.5, 30°C); Homo sapiens [Zoraghi 2007]
- 0.000214 mM for 3-isobutyl-1-methylxanthine (mutant Q817A, pH 7.5, 30°C); Homo sapiens [Zoraghi 2007]
- 0.000235 mM for sildenafil (mutant F820A, pH 7.5, 30°C); Homo sapiens [Zoraghi 2007]
- 0.00026 mM for dipyridamole (IC50: 0.00026 mM, PDE5); Bos taurus [Sudo 2000]
- 0.000301 mM for tadalafil (mutant F820A, pH 7.5, 30°C); Homo sapiens [Zoraghi 2007]
- 0.000327 mM for 3-isobutyl-1-methylxanthine (mutant F820A, pH 7.5, 30°C); Homo sapiens [Zoraghi 2007]
- 0.000429 mM for carboxyamidotriazole (enzyme from lung, at pH 8.0 and 30°C); Mus musculus [Guo 2015]
- 0.00059 mM for ginkgetin (IC50: 0.00059 mM); Homo sapiens [Dell'Agli 2006]
- 0.00065 mM for zaprinast (IC50: 0.00065 mM); Drosophila melanogaster [Day 2005]
- 0.00067 mM for (2Z)-9,10-dimethoxy-3-methyl-2-[(2,4,6-trimethylphenyl)imino]-2,3,6,7-tetrahydro-4H-pyrimido[6,1-a]isoquinolin-4-one (IC50: 0.00067 mM, PDE5); Homo sapiens [O'Grady 2002]
- 0.00069 mM for 2,2',2'',2'''-[(4,8-dipiperidin-1-ylpyrimido[5,4-d]pyrimidine-2,6-diyl)dinitrilo]tetraethanol; Homo sapiens [Eros 2008]
- 0.00127 mM for sildenafil (enzyme from Lewis lung carcinoma cells, at pH 8.0 and 30°C); Mus musculus [Guo 2015]
- 0.00152 mM for bilobetin (IC50: 0.00152 mM); Homo sapiens [Dell'Agli 2006]
- 0.00185 mM for sildenafil (enzyme from brain, at pH 8.0 and 30°C); Rattus norvegicus [Guo 2015]
- 0.002 mM for 2-[1-(2,4-dichlorobenzyl)-2-methyl-5-(methylmercapto)-1H-indol-3-yl] ethanaminium chloride (IC50: 0.002 mM, PDE5); Homo sapiens [O'Grady 2002]
- 0.0023 mM for zaprinast (PDE5); Cavia porcellus [Chan 2008]
- 0.0025 mM for 6-(3-(3-cyclooctyl-3-((1R,2R)-2-hydroxycyclohexyl)ureido)-propoxy)-2(1H)-quinolinone (IC50: 0.0025 mM, PDE5); Bos taurus [Sudo 2000]
- 0.00267 mM for carboxyamidotriazole (enzyme from peritoneal macrophage, at pH 8.0 and 30°C); Mus musculus [Guo 2015]
- 0.0027 mM for 2-cyclohexyl-2-methyl-N1-[3-(2-oxo-1,2-dihydro-6-quinolyl,oxy)propyl]-1-hydrazinecarboxamide (IC50: 0.0027 mM, PDE5); Bos taurus [Sudo 2000]
- 0.00301 mM for sildenafil (enzyme from L1210 cells, at pH 8.0 and 30°C); Mus musculus [Guo 2015]
- 0.00324 mM for sciadopitysin (IC50: 0.00324 mM); Homo sapiens [Dell'Agli 2006]
- 0.00332 mM for sildenafil (enzyme from RAW264.7 cells, at pH 8.0 and 30°C); Mus musculus [Guo 2015]
- 0.00337 mM for vardenafil (IC50: 3370 nM, PDE9); Homo sapiens [Bischoff 2004]
- 0.0035 mM for 3-(cyclopentylmethoxy)-N-(2,6-dichlorophenyl)-4-methoxybenzamide; Homo sapiens [Eros 2008]
- 0.0038 mM for zaprinast (IC50: 0.0038 mM for wild-type enzyme and 0.0056 for mutant enzyme G788A); Plasmodium falciparum [Yuasa 2005]
- 0.00436 mM for sildenafil (enzyme from peritoneal macrophage, at pH 8.0 and 30°C); Mus musculus [Guo 2015]
- 0.0044 mM for cilostazol (IC50: 0.0044 mM, PDE5); Bos taurus [Sudo 2000]
- 0.00475 mM for carboxyamidotriazole (enzyme from brain, at pH 8.0 and 30°C); Rattus norvegicus [Guo 2015]
- 0.005 mM for sildenafil (IC50: 0.005 mM); Strongylocentrotus purpuratus [Su 2006]
- 0.0055 mM for 8-methoxymethyl-isobutylmethylxanthine (isoform PDE5, pH and temperature not specified in the publication); Bos taurus [Goncalves 2009]
- 0.006 mM for Cilostamide (IC50: 0.006 mM, PDE5); Homo sapiens [O'Grady 2002]
- 0.00705 mM for carboxyamidotriazole (enzyme from RAW264.7 cells, at pH 8.0 and 30°C); Mus musculus [Guo 2015]
- 0.0089 mM for RP-73401 (IC50: 0.0089 mM, PDE5); Homo sapiens [O'Grady 2002]
- 0.00898 mM for carboxyamidotriazole (enzyme from Lewis lung carcinoma cells, at pH 8.0 and 30°C); Mus musculus [Guo 2015]
- 0.01 mM for sildenafil (IC50: above 10000 nM, PDE9); Homo sapiens [Bischoff 2004]
- 0.01 mM for tadalafil (IC50: above 10000 nM, PDE9); Homo sapiens [Bischoff 2004]
- 0.0111 mM for quercetin-3-O-methyl-5,7,3',4'-O-tetraacetate (PDE5); Cavia porcellus [Chan 2008]
- 0.0115 mM for carboxyamidotriazole (enzyme from L1210 cells, at pH 8.0 and 30°C); Mus musculus [Guo 2015]
- 0.0116 mM for malvidin-3-O-beta-glucoside (IC50: 0.0116 mM); Homo sapiens [Dell'Agli 2005]
- 0.0117 mM for amentoflavone (IC50: 0.0117 mM); Homo sapiens [Dell'Agli 2006]
- 0.0121 mM for (-)-6-(3-(3-cyclopropyl-3-((1R,2R)-2-hydroxycyclohexyl)ureido)-propoxy)-2(1H)-quinolinone (IC50: 0.0121 mM, PDE5); Bos taurus [Sudo 2000]
- 0.0137 mM for quercetin-3,5,7,3',4'-O-pentamethylether (PDE5); Cavia porcellus [Chan 2008]
- 0.015 mM for diosmetin (IC50: 0.015 mM, PDB5); Cavia porcellus [Ko 2004]
- 0.0152 mM for Cilostamide (IC50: 0.0152 mM, PDE5); Bos taurus [Sudo 2000]
- 0.017 mM for 3-(cyclopropylmethoxy)-N-(2,6-dichlorophenyl)-4-(difluoromethoxy)benzamide; Homo sapiens [Eros 2008]
- 0.019 mM for 1,2-dimethoxy-12-methyl[1,3]benzodioxolo[5,6-c]phenanthridin-12-ium; Homo sapiens [Eros 2008]
- 0.0193 mM for luteolin (IC50: 0.0193 mM, PDB5); Cavia porcellus [Ko 2004]
- 0.0199 mM for sequoiaflavone (IC50: 0.0199 mM); Homo sapiens [Dell'Agli 2006]
- 0.022 mM for dipyridamole (IC50: 0.022 mM); Plasmodium falciparum [Yuasa 2005]
- 0.023 mM for dioclein (isoform PDE5, pH and temperature not specified in the publication); Bos taurus [Goncalves 2009]
- 0.023 mM for dipyridamole (IC50: 0.023 mM); Strongylocentrotus purpuratus [Su 2006]
- 0.032 mM for 3-isobutyl-1-methylxanthine (IC50: 0.032 mM); Strongylocentrotus purpuratus [Su 2006]
- 0.0354 mM for malvidin (IC50: 0.0354 mM); Homo sapiens [Dell'Agli 2005]
- 0.041 mM for T-1032 (IC50: 0.041 mM); Strongylocentrotus purpuratus [Su 2006]
- 0.046 mM for E4021 (IC50: 0.046 mM); Plasmodium falciparum [Yuasa 2005]
- 0.0491 mM for Milrinone (IC50: 0.0491 mM, PDE5); Bos taurus [Sudo 2000]
- 0.053 mM for (E)-1-(3-(cyclopentyloxy)-4-methoxyphenyl)ethanone O-carbamoyl oxime; Homo sapiens [Eros 2008]
- 0.053 mM for 4-cyano-4-[3-(cyclopentyloxy)-4-methoxyphenyl]cyclohexanecarboxylic acid; Homo sapiens [Eros 2008]
- 0.056 mM for sildenafil (IC50: 0.056 mM); Plasmodium falciparum [Yuasa 2005]
- 0.073 mM for genistein (IC50: 0.073 mM, PDB5); Cavia porcellus [Ko 2004]
- 0.081 mM for 5-(2-propoxyphenyl)-3,6-dihydro-7H-[1,2,3]triazolo[4,5-d]pyrimidin-7-one; Homo sapiens [Eros 2008]
- 0.0869 mM for quercetin-3-O-methylether (PDE5); Cavia porcellus [Chan 2008]
- 0.2296 mM for amrinone (IC50: 0.2296 mM, PDE5); Bos taurus [Sudo 2000]
- 0.23 mM for 2-(2-methylpyridin-4-yl)methyl-4-(3,4,5-trimethoxyphenyl)-8-(pyrimidin-2-yl)methoxy-1,2-dihydro-1-oxo-2,7-naphthyridine-3-carboxylic acid methyl ester hydrochloride (i.e. T-0156, IC50: 0.23 mM, potent and highly selective phosphodiesterase type 5 inhibitor); Canis lupus familiaris [Mochida 2004]
- 0.24 mM for zaprinast (IC50: 0.24 mM); Strongylocentrotus purpuratus [Su 2006]

KM:
- 0.00022 mM for cGMP; Dictyostelium discoideum [Kuwayama 2001]
- 0.00025 mM for cGMP (splice variant PDE9A1); Homo sapiens [Wang 2003]
- 0.00032 mM for 3',5'-cGMP (low affinity components); Cavia porcellus [Methven 1980]
- 0.00039 mM for cGMP (splice variant PDE9A5); Homo sapiens [Wang 2003]
- 0.00065 mM for 3',5'-cGMP (wild-type enzyme); Plasmodium falciparum [Yuasa 2005]
- 0.00077 mM for 3',5'-cGMP (mutant enzyme G788A); Plasmodium falciparum [Yuasa 2005]
- 0.0008 mM for cGMP (30°C, pH 7.4); Homo sapiens [Wang 2001]
- 0.00098 mM for 3',5'-cAMP (30°C, pH 8.0, PDE5); Bos taurus [Sudo 2000]
- 0.001 mM for cGMP (30°C, pH 7.4, platelet PDE5); Homo sapiens [Wang 2001]
- 0.0015 mM for cGMP (37°C, pH 7.4); Rattus norvegicus [Okada 2002]
- 0.002 mM for 3',5'-cGMP; Bombyx mori [Morishima 1975]
- 0.002 mM for cGMP (30°, pH 7.4); Canis lupus familiaris [Wang 2001]
- 0.0023 mM for cGMP (30°C, pH 7.4); Oryctolagus cuniculus [Wang 2001]
- 0.0029 mM for cGMP (wild-type, pH 7.5, 30°C); Homo sapiens [Zoraghi 2007]
- 0.003 mM for 3',5'-cGMP; Rattus norvegicus [Russell 1973]
- 0.0036 mM for 3',5'-cGMP (chimaeric PDE5/PDE6 catalytic domain, pH and temperature not specified in the publication); Bos taurus [Barren 2009]
- 0.0047 mM for 3',5'-cGMP; Mus musculus [Giorgi 1993]
- 0.005 mM for cGMP (isoform PDE5, high affinity form, pH 7.0, 22°C); Dictyostelium discoideum [Bader 2007]
- 0.0052 mM for cGMP; Dictyostelium [Bosgraaf 2002]
- 0.0056 mM for 3',5'-cGMP; Bos taurus [Thomas 1990]
- 0.0058 mM for cGMP (37°C, pH 7.4, recombinant isoenzyme PDE5A2); Homo sapiens [Lin 2000]
- 0.006 mM for cGMP (37°C, pH 7.4, recombinant isoenzyme PDE5A3); Homo sapiens [Lin 2000]
- 0.0061 mM for cGMP (mutant Y612F, pH 7.5, 30°C); Homo sapiens [Zoraghi 2007]
- 0.0062 mM for cGMP (37°C, pH 7.4, recombinant isoenzyme PDE5A1); Homo sapiens [Lin 2000]
- 0.0071 mM for cGMP (mutant H613A, pH 7.5, 30°C); Homo sapiens [Zoraghi 2007]
- 0.01 mM for 3',5'-cGMP; Strongylocentrotus purpuratus [Su 2006]
- 0.012 mM for 2'-O-anthraniloyl cGMP (37°C, pH 7.4); Rattus norvegicus [Okada 2002]
- 0.0159 mM for cGMP (mutant V782A, pH 7.5, 30°C); Homo sapiens [Zoraghi 2007]
- 0.02 mM for cGMP (isoform PDE5, low affinity form, pH 7.0, 22°C); Dictyostelium discoideum [Bader 2007]
- 0.0247 mM for 2'-O-anthraniloyl-cGMP (phosphorylated PDE5, at 30°C with 50 mM Tris-HCl, pH 7.5); Homo sapiens [Reingruber 2008]
- 0.0277 mM for cGMP (mutant L765A, pH 7.5, 30°C); Homo sapiens [Zoraghi 2007]
- 0.0281 mM for 3',5'-cAMP (wild type enzyme, in 50 mM KCl, 10 mM EGTA, 1.92 mM MgCl2, 1 mM dithiothreitol, and 50 mM HEPES, pH 7.4); Drosophila melanogaster [Day 2008]
- 0.0297 mM for cGMP (mutant F786A, pH 7.5, 30°C); Homo sapiens [Zoraghi 2007]
- 0.0319 mM for 3',5'-cGMP (high affinity components); Cavia porcellus [Methven 1980]
- 0.0354 mM for 3',5'-cAMP (mutant enzyme C1128S, in 50 mM KCl, 10 mM EGTA, 1.92 mM MgCl2, 1 mM dithiothreitol, and 50 mM HEPES, pH 7.4); Drosophila melanogaster [Day 2008]
- 0.037 mM for 3',5'-cGMP; Drosophila melanogaster [Day 2005]
- 0.0416 mM for cGMP (mutant Y612A, pH 7.5, 30°C); Homo sapiens [Zoraghi 2007]
- 0.065 mM for 3',5'-cGMP (recombinant human cone PDE6C, pH and temperature not specified in the publication); Homo sapiens [Muradov 2009]
- 0.0651 mM for 2'-O-anthraniloyl-cGMP (unphosphorylated PDE5, at 30°C with 50 mM Tris-HCl, pH 7.5); Homo sapiens [Reingruber 2008]
- 0.066 mM for 3',5'-cGMP; Strongylocentrotus purpuratus [Utarabhand 1993]
- 0.078 mM for 3',5'-cGMP (trypsin activated enzyme); Bos taurus [Hurley 1982a]
- 0.092-0.973 mM for 3',5'-cGMP; Bacillus licheniformis [Hwang 1974]
- 0.13 mM for 3',5'-cGMP (value of the dark); Lithobates catesbeianus [Kawamura 1986]
- 0.172 mM for cGMP (mutant F820A, pH 7.5, 30°C); Homo sapiens [Zoraghi 2007]
- 0.182 mM for cGMP (mutant Q817A, pH 7.5, 30°C); Homo sapiens [Zoraghi 2007]

Enzyme: EC 3.1.4.35: 3',5'-cyclic-GMP phosphodiesterase.

References:
[Giorgi 1993] Giorgi, M.; Caniglia, C.; Scarsella, G.; Augusti-Tocco, G. Characterization of 3':5' cyclic nucleotide phosphodiesterase activities of mouse neuroblastoma N18TG2 cells (1993), FEBS Lett., 324, 76-80.
[Kawamura 1986] Kawamura, S.; Murakami, M. Characterization of the light-induced increase in the Michaelis constant of the cGMP phosphodiesterase in frog rod outer segments (1986), Biochim. Biophys. Acta, 870, 256-266.
[Hurley 1982a] Hurley, J.B.; Stryer, L. Purification and characterization of the gamma regulatory subunit of the cyclic GMP phosphodiesterase from retinal rod outer segments (1982), J. Biol. Chem., 257, 11094-11099.
[Methven 1980] Methven, P.; Lemon, M.; Bhoola, K. The metabolism of cyclic nucleotides in the guinea-pig pancreas. Cyclic AMP phosphodiesterase and cyclic GMP phosphodiesterase (1980), Biochem. J., 186, 491-498.
[Morishima 1975] Morishima, I. Cylic nucleotide phosphodiesterase in silkworm. Characterization of cyclic GMP phosphodiesterase (1975), Biochim. Biophys. Acta, 410, 310-317.
[Hwang 1974] Hwang, T.C.; Clark, V.L.; Bernlohr, R.W. Guanosine 3',5'-cyclic monophosphate phosphodiesterase activity of Bacillus licheniformis (1974), Biochem. Biophys. Res. Commun., 58, 707-713.
[Russell 1973] Russell, T.R.; Terasaki, W.L.; Appleman, M.M. Separate phosphodiesterases for the hydrolysis of cyclic adenosine 3,5-monophosphate and cyclic guanosine 3,5-monophosphate in rat liver (1973), J. Biol. Chem., 248, 1334-1340.
[Thomas 1990] Thomas, M.K.; Francis, S.H.; Corbin, J.D. Characterization of a purified bovine lung cGMP-binding cGMP phosphodiesterase (1990), J. Biol. Chem., 265, 14964-14970.
[Utarabhand 1993] Utarabhand, P. Partial purification of cyclic guanosine monophosphate phosphodiesterase from sea urchin (Strongylocentrotus purpuratus) sperm (1993), Comp. Biochem. Physiol. B, 104, 577-581.
[Lin 2000] Lin, C.S.; Lau, A.; Tu, R.; Lue, T.F. Expression of three isoforms of cGMP-binding cGMP-specific phosphodiesterase (PDE5) in human penile cavernosum (2000), Biochem. Biophys. Res. Commun., 268, 628-635.
[Kuwayama 2001] Kuwayama, H.; Snippe, H.; Derks, M.; Roelofs, J.; Van Haastert, P.J. Identification and characterization of DdPDE3, a cGMP-selective phosphodiesterase from Dictyostelium (2001), Biochem. J., 353, 635-644.
[Sudo 2000] Sudo, T.; Tachibana, K.; Toga, K.; Tochizawa, S.; Inoue, Y.; Kimura, Y.; Hidaka, H. Potent effects of novel anti-platelet aggregatory cilostamide analogues on recombinant cyclic nucleotide phosphodiesterase isozyme activity (2000), Biochem. Pharmacol., 59, 347-356.
[Okada 2002] Okada, D.; Asakawa, S. Allosteric activation of cGMP-specific, cGMP-binding phosphodiesterase (PDE5) by cGMP (2002), Biochemistry, 41, 9672-9679.
[Wang 2003] Wang, P.; Wu, P.; Egan, R.W.; Billah, M.M. Identification and characterization of a new human type 9 cGMP-specific phosphodiesterase splice variant (PDE9A5). Differential tissue distribution and subcellular localization of PDE9A variants (2003), Gene, 314, 15-27.
[O'Grady 2002] O'Grady, S.M.; Jiang, X.; Maniak, P.J.; Birmachu, W.; Scribner, L.R.; Bulbulian, B.; Gullikson, G.W. Cyclic AMP-dependent Cl secretion is regulated by multiple phosphodiesterase subtypes in human colonic epithelial cells (2002), J. Membr. Biol., 185, 137-144.
[Wang 2001] Wang, P.; Wu, P.; Myers, J.G.; Stamford, A.; Egan, R.W.; Billah, M.M. Characterization of human, dog and rabbit corpus cavernosum type 5 phosphodiesterases (2001), Life Sci., 68, 1977-1987.
[Bosgraaf 2002] Bosgraaf, L.; Russcher, H.; Snippe, H.; Bader, S.; Wind, J.; Van Haastert, P.J.M. Identification and characterization of two unusual cGMP-stimulated phosphodiesterases in Dictyostelium (2002), Mol. Biol. Cell, 13, 3878-3889.
[Day 2005] Day, J.P.; Dow, J.A.T.; Houslay, M.D.; Davies, S.A. Cyclic nucleotide phosphodiesterases in Drosophila melanogaster (2005), Biochem. J., 388, 333-342.
[Yuasa 2005] Yuasa, K.; Mi-Ichi, F.; Kobayashi, T.; Yamanouchi, M.; Kotera, J.; Kita, K.; Omori, K. PfPDE1, a novel cGMP-specific phosphodiesterase from the human malaria parasite Plasmodium falciparum (2005), Biochem. J., 392, 221-229.
[Ko 2004] Ko, W.C.; Shih, C.M.; Lai, Y.H.; Chen, J.H.; Huang, H.L. Inhibitory effects of flavonoids on phosphodiesterase isozymes from guinea pig and their structure-activity relationships (2004), Biochem. Pharmacol., 68, 2087-2094.
[Mochida 2004] Mochida, H.; Noto, T.; Inoue, H.; Yano, K.; Kikkawa, K. T-0156, a novel phosphodiesterase type 5 inhibitor, and sildenafil have different pharmacological effects on penile tumescence and electroretinogram in dogs (2004), Eur. J. Pharmacol., 485, 283-288.
[Bischoff 2004] Bischoff, E. Potency, selectivity, and consequences of nonselectivity of PDE inhibition (2004), Int. J. Impot. Res., 16, S11-S14.
[Weeks 2005] Weeks, J.L.; Zoraghi, R.; Beasley, A.; Sekhar, K.R.; Francis, S.H.; Corbin, J.D. High biochemical selectivity of tadalafil, sildenafil and vardenafil for human phosphodiesterase 5A1 (PDE5) over PDE11A4 suggests the absence of PDE11A4 cross-reaction in patients (2005), Int. J. Impot. Res., 17, 5-9.
[Dell'Agli 2005] Dell'Agli, M.; Galli, G.V.; Vrhovsek, U.; Mattivi, F.; Bosisio, E. In vitro inhibition of human cGMP-specific phosphodiesterase-5 by polyphenols from red grapes (2005), J. Agric. Food Chem., 53, 1960-1965.
[Su 2006] Su, Y.H.; Vacquier, V.D. Cyclic GMP-specific phosphodiesterase-5 regulates motility of sea urchin spermatozoa (2006), Mol. Biol. Cell, 17, 114-121.
[Mancina 2005] Mancina, R.; Filippi, S.; Marini, M.; Morelli, A.; Vignozzi, L.; Salonia, A.; Montorsi, F.; Mondaini, N.; Vannelli, G.B.; Donati, S.; Lotti, F.; Forti, G.; Maggi, M. Expression and functional activity of phosphodiesterase type 5 in human and rabbit vas deferens (2005), Mol. Hum. Reprod., 11, 107-115.
[Blount 2004] Blount, M.A.; Beasley, A.; Zoraghi, R.; Sekhar, K.R.; Bessay, E.P.; Francis, S.H.; Corbin, J.D. Binding of tritiated sildenafil, tadalafil, or vardenafil to the phosphodiesterase-5 catalytic site displays potency, specificity, heterogeneity, and cGMP stimulation (2004), Mol. Pharmacol., 66, 144-152.
[Wunder 2005] Wunder, F.; Tersteegen, A.; Rebmann, A.; Erb, C.; Fahrig, T.; Hendrix, M. Characterization of the first potent and selective PDE9 inhibitor using a cGMP reporter cell line (2005), Mol. Pharmacol., 68, 1775-1781.
[Dell'Agli 2006] Dell'Agli, M.; Galli, G.V.; Bosisio, E. Inhibition of cGMP-phosphodiesterase-5 by biflavones of Ginkgo biloba (2006), Planta Med., 72, 468-470.
[Bader 2007] Bader, S.; Kortholt, A.; Van Haastert, P.J. Seven Dictyostelium discoideum phosphodiesterases degrade three pools of cAMP and cGMP (2007), Biochem. J., 402, 153-161.
[Zoraghi 2007] Zoraghi, R.; Francis, S.H.; Corbin, J.D. Critical amino acids in phosphodiesterase-5 catalytic site that provide for high-affinity interaction with cyclic guanosine monophosphate and inhibitors (2007), Biochemistry, 46, 13554-13563.
[Filippi 2007] Filippi, S.; Morelli, A.; Sandner, P.; Fibbi, B.; Mancina, R.; Marini, M.; Gacci, M.; Vignozzi, L.; Vannelli, G.B.; Carini, M.; Forti, G.; Maggi, M. Characterization and functional role of androgen-dependent PDE5 activity in the bladder (2007), Endocrinology, 148, 1019-1029.
[Day 2008] Day, J.P.; Cleghon, V.; Houslay, M.D.; Davies, S.A. Regulation of a Drosophila melanogaster cGMP-specific phosphodiesterase by prenylation and interaction with a prenyl-binding protein (2008), Biochem. J., 414, 363-374.
[Eros 2008] Eros, D.; Szantai-Kis, C.; Kiss, R.; Keri, G.; Hegymegi-Barakonyi, B.; Koevesdi, I.; Orfi, L. Structure-activity relationships of PDE5 inhibitors (2008), Curr. Med. Chem., 15, 1570-1585.
[Chan 2008] Chan, A.L.; Huang, H.L.; Chien, H.C.; Chen, C.M.; Lin, C.N.; Ko, W.C. Inhibitory effects of quercetin derivatives on phosphodiesterase isozymes and high-affinity [3H]-rolipram binding in guinea pig tissues (2008), Invest. New Drugs, 26, 417-424.
[Reingruber 2008] Reingruber, J.; Holcman, D. Estimating the rate constant of cyclic GMP hydrolysis by activated phosphodiesterase in photoreceptors (2008), J. Chem. Phys., 129, 145102.
[Goncalves 2009] Goncalves, R.L.; Lugnier, C.; Keravis, T.; Lopes, M.J.; Fantini, F.A.; Schmitt, M.; Cortes, S.F.; Lemos, V.S. The flavonoid dioclein is a selective inhibitor of cyclic nucleotide phosphodiesterase type 1 (PDE1) and a cGMP-dependent protein kinase (PKG) vasorelaxant in human vascular tissue (2009), Eur. J. Pharmacol., 620, 78-83.
[Tollefson 2010] Tollefson, M.B.; Acker, B.A.; Jacobsen, E.J.; Hughes, R.O.; Walker, J.K.; Fox, D.N.; Palmer, M.J.; Freeman, S.K.; Yu, Y.; Bond, B.R. 1-(2-(2,2,2-Trifluoroethoxy)ethyl)-1H-pyrazolo[4,3-d]pyrimidines as potent phosphodiesterase 5 (PDE5) inhibitors (2010), Bioorg. Med. Chem. Lett., 20, 3125-3128.
[Barren 2009] Barren, B.; Gakhar, L.; Muradov, H.; Boyd, K.K.; Ramaswamy, S.; Artemyev, N.O. Structural basis of phosphodiesterase 6 inhibition by the C-terminal region of the gamma-subunit (2009), EMBO J., 28, 3613-3622.
[Muradov 2009] Muradov, H.; Boyd, K.K.; Haeri, M.; Kerov, V.; Knox, B.E.; Artemyev, N.O. Characterization of human cone phosphodiesterase-6 ectopically expressed in Xenopus laevis rods (2009), J. Biol. Chem., 284, 32662-32669.
[Hughes 2010] Hughes, R.O.; Rogier, D.J.; Jacobsen, E.J.; Walker, J.K.; Macinnes, A.; Bond, B.R.; Zhang, L.L.; Yu, Y.; Zheng, Y.; Rumsey, J.M.; Walgren, J.L.; Curtiss, S.W.; Fobian, Y.M.; Heasley, S.E.; Cubbage, J.W.; Moon, J.B.; Brown, D.L.; Acker, B.A.; Maddux, T.M.; Tollefson, M.B.; Mischke, B.V.; Owen, D.R.; Freskos, J.N.; Molyneaux, J.M.; Benson, A.G.; Blevis-Bal, R.M. Design, synthesis, and biological evaluation of 3-[4-(2-hydroxyethyl)piperazin-1-yl]-7-(6-methoxypyridin-3-yl)-1-(2-propoxyethyl)pyrido[3,4-b]pyrazin-2(1H)-one, a potent, orally active, brain penetrant inhibitor of phosphodiesterase 5 (PDE5) (2010), J. Med. Chem., 53, 2656-2660.
[Pifarre 2010] Pifarre, P.; Prado, J.; Giralt, M.; Molinero, A.; Hidalgo, J.; Garcia, A. Cyclic GMP phosphodiesterase inhibition alters the glial inflammatory response, reduces oxidative stress and cell death and increases angiogenesis following focal brain injury (2010), J. Neurochem., 112, 807-817.
[Zou 2008] Zou, P.; Hou, P.; Oh, S.S.; Ge, X.; Bloodworth, B.C.; Low, M.Y.; Koh, H.L. Identification of benzamidenafil, a new class of phosphodiesterase-5 inhibitor, as an adulterant in a dietary supplement (2008), J. Pharm. Biomed. Anal., 47, 255-259.
[Rybalkina 2010] Rybalkina, I.G.; Tang, X.B.; Rybalkin, S.D. Multiple affinity states of cGMP-specific phosphodiesterase for sildenafil inhibition defined by cGMP-dependent and cGMP-independent mechanisms (2010), Mol. Pharmacol., 77, 670-677.
[Guo 2015] Guo, L.; Luo, L.; Ju, R.; Chen, C.; Zhu, L.; Li, J.; Yu, X.; Ye, C.; Zhang, D. Carboxyamidotriazole A novel inhibitor of both cAMP-phosphodiesterases and cGMP-phosphodiesterases (2015), Eur. J. Pharmacol., 746, 14-21 .